Possible Homo sapiens genes, matched automatically to the figure's text: ACSL4, TF

Caption: Network visualization of key signaling and lip regulatory modules implicated in ferroptosis. The gene regulatory network comprises the following circuits (in chronological order of execution): 1. Iron overload; 2. Lipid peroxidation 3. Ferroptosis and 4. Mitochondrial damage and pericardial edema. Full protein names of the nodes in this network are as follows: TF: transferrin, TFR: transferrin receptor, ACSL4: acyl-CoA synthetase long chain family member 4
Paper: Lamprey immune protein triggers the ferroptosis pathway during zebrafish embryonic development. Zeyu Du, et al. Cell Commun Signal. 2022;20:124. PMC9386916, F8
Pathway figure: Lamprey immune protein triggers the ferroptosis pathway during zebrafish embryonic development
